Pathway: L-histidine biosynthesis
Organism: Bacillus cereus (strain AH820)

Class: Amino-acid biosynthesis

Sub-pathway: L-histidine from 5-phospho-alpha-D-ribose 1-diphosphate
Step 1 of 9: ATP phosphoribosyltransferase, gene hisG (BCAH820_1496), UniProt B7JFZ0, EC 2.4.2.17
  1-(5-phospho-beta-D-ribosyl)-ATP + diphosphate = 5-phospho-alpha-D-ribose 1-diphosphate + ATP [RHEA:18473]
  Location: Cytoplasm
  Evidence for the pathway: by sequence model
Step 1 of 9: ATP phosphoribosyltransferase regulatory subunit, gene hisZ (BCAH820_1495), UniProt B7JFY9
  Location: Cytoplasm
  Function: Required for the first step of histidine biosynthesis. May allow the feedback regulation of ATP phosphoribosyltransferase activity by histidine.
  Evidence for the pathway: by sequence model
Step 2 of 9: Phosphoribosyl-ATP pyrophosphatase, gene hisE (BCAH820_1503), UniProt B7JFZ7, EC 3.6.1.31
  1-(5-phospho-beta-D-ribosyl)-ATP + H2O = 1-(5-phospho-beta-D-ribosyl)-5'-AMP + diphosphate + H(+) [RHEA:22828]
  Location: Cytoplasm
  Evidence for the pathway: by sequence model
Step 3 of 9: Phosphoribosyl-AMP cyclohydrolase, gene hisI (BCAH820_1502), UniProt B7JFZ6, EC 3.5.4.19
  1-(5-phospho-beta-D-ribosyl)-5'-AMP + H2O = 1-(5-phospho-beta-D-ribosyl)-5-[(5-phospho-beta-D-ribosylamino)methylideneamino]imidazole-4-carboxamide [RHEA:20049]
  Cofactors: Mg(2+), Zn(2+)
  Location: Cytoplasm
  Function: Catalyzes the hydrolysis of the adenine ring of phosphoribosyl-AMP.
  Evidence for the pathway: by sequence model
Step 4 of 9: 1-(5-phosphoribosyl)-5-[(5-phosphoribosylamino)methylideneamino] imidazole-4-carboxamide isomerase, gene hisA (BCAH820_1500), UniProt B7JFZ4, EC 5.3.1.16
  1-(5-phospho-beta-D-ribosyl)-5-[(5-phospho-beta-D-ribosylamino)methylideneamino]imidazole-4-carboxamide = 5-[(5-phospho-1-deoxy-D-ribulos-1-ylimino)methylamino]-1-(5-phospho-beta-D-ribosyl)imidazole-4-carboxamide [RHEA:15469]
  Location: Cytoplasm
  Evidence for the pathway: by sequence model
Step 5 of 9: Imidazole glycerol phosphate synthase subunit HisF, gene hisF (BCAH820_1501), UniProt B7JFZ5, EC 4.3.2.10
  5-[(5-phospho-1-deoxy-D-ribulos-1-ylimino)methylamino]-1-(5-phospho-beta-D-ribosyl)imidazole-4-carboxamide + L-glutamine = D-erythro-1-(imidazol-4-yl)glycerol 3-phosphate + 5-amino-1-(5-phospho-beta-D-ribosyl)imidazole-4-carboxamide + L-glutamate + H(+) [RHEA:24793]
  Location: Cytoplasm
  Function: IGPS catalyzes the conversion of PRFAR and glutamine to IGP, AICAR and glutamate. The HisF subunit catalyzes the cyclization activity that produces IGP and AICAR from PRFAR using the ammonia provided by the HisH subunit.
  Evidence for the pathway: by sequence model
Step 5 of 9: Imidazole glycerol phosphate synthase subunit HisH, gene hisH (BCAH820_1499), UniProt B7JFZ3, EC 4.3.2.10, 3.5.1.2
  5-[(5-phospho-1-deoxy-D-ribulos-1-ylimino)methylamino]-1-(5-phospho-beta-D-ribosyl)imidazole-4-carboxamide + L-glutamine = D-erythro-1-(imidazol-4-yl)glycerol 3-phosphate + 5-amino-1-(5-phospho-beta-D-ribosyl)imidazole-4-carboxamide + L-glutamate + H(+) [RHEA:24793]
  L-glutamine + H2O = L-glutamate + NH4(+) [RHEA:15889]
  Location: Cytoplasm
  Evidence for the pathway: by sequence model
Step 6 of 9: Imidazoleglycerol-phosphate dehydratase, gene hisB (BCAH820_1498), UniProt B7JFZ2, EC 4.2.1.19
  D-erythro-1-(imidazol-4-yl)glycerol 3-phosphate = 3-(imidazol-4-yl)-2-oxopropyl phosphate + H2O [RHEA:11040]
  Location: Cytoplasm
  Evidence for the pathway: by sequence model
